Regulator: MLL Fusion
Type: fusion protein
Organism: Homo sapiens
Identifier: SIGNOR-FP14

Targets:
MLL Fusion (fusion protein) up-regulates the activity of AEP complex (complex) by binding. PMID 19956800
MLL Fusion (fusion protein) up-regulates the activity of DOT1L by binding. PMID 18977325
MLL Fusion (fusion protein) increases the expression of MECOM by methylation. PMID 22553314
MLL Fusion (fusion protein) represses the expression of RUNX1 by transcriptional regulation (indirect). PMID 24449215